MNXR178286: RXN-9089.c

Reaction: 3 H2 + Semidione = 2 urushiol III
Not balanced or not checked.
Compounds:
- H2 (MNXM1108018; chebi:18276), H2, charge 0, SMILES [H][H]
- Semidione (MNXM730661; seedM:cpd12695)
- urushiol III (MNXM88618; chebi:9909), C21H32O2, charge 0, SMILES CCC/C=C/C/C=C/CCCCCCCC1=CC=CC(O)=C1O
EC numbers: 1.10.3.-

The same reaction in each source database:
- ModelSEED rxn28422 (RXN-9089.c): 2 Urushiol III = 3 H2 + Semidione
